IMP biosynthesis via de novo pathway in Streptococcus thermophilus (strain ATCC BAA-491 / LMD-9)

Class: Purine metabolism

Sub-pathway: 5-amino-1-(5-phospho-D-ribosyl)imidazole from N(2)-formyl-N(1)-(5-phospho-D-ribosyl)glycinamide
Step 2 of 2: Phosphoribosylformylglycinamidine cyclo-ligase, gene purM (STER_0052), UniProt Q03MZ8, EC 6.3.3.1
  2-formamido-N(1)-(5-O-phospho-beta-D-ribosyl)acetamidine + ATP = 5-amino-1-(5-phospho-beta-D-ribosyl)imidazole + ADP + phosphate + H(+) [RHEA:23032]
  Location: Cytoplasm
  Evidence for the pathway: by sequence model

Sub-pathway: 5-amino-1-(5-phospho-D-ribosyl)imidazole-4-carboxamide from 5-amino-1-(5-phospho-D-ribosyl)imidazole-4-carboxylate
Step 1 of 2: Phosphoribosylaminoimidazole-succinocarboxamide synthase, gene purC (STER_0049), UniProt Q03N01, EC 6.3.2.6
  5-amino-1-(5-phospho-D-ribosyl)imidazole-4-carboxylate + L-aspartate + ATP = (2S)-2-[5-amino-1-(5-phospho-beta-D-ribosyl)imidazole-4-carboxamido]succinate + ADP + phosphate + 2 H(+) [RHEA:22628]
  Evidence for the pathway: by sequence model

Sub-pathway: 5-formamido-1-(5-phospho-D-ribosyl)imidazole-4-carboxamide from 5-amino-1-(5-phospho-D-ribosyl)imidazole-4-carboxamide (10-formyl THF route)
Step 1 of 1: Bifunctional purine biosynthesis protein PurH, gene purH (STER_0054), UniProt Q03MZ6, EC 2.1.2.3, 3.5.4.10
  (6R)-10-formyltetrahydrofolate + 5-amino-1-(5-phospho-beta-D-ribosyl)imidazole-4-carboxamide = 5-formamido-1-(5-phospho-D-ribosyl)imidazole-4-carboxamide + (6S)-5,6,7,8-tetrahydrofolate [RHEA:22192]
  IMP + H2O = 5-formamido-1-(5-phospho-D-ribosyl)imidazole-4-carboxamide [RHEA:18445]
  Evidence for the pathway: by sequence model

Sub-pathway: IMP from 5-formamido-1-(5-phospho-D-ribosyl)imidazole-4-carboxamide
Step 1 of 1: Bifunctional purine biosynthesis protein PurH, gene purH (STER_0054), UniProt Q03MZ6, EC 2.1.2.3, 3.5.4.10
  (6R)-10-formyltetrahydrofolate + 5-amino-1-(5-phospho-beta-D-ribosyl)imidazole-4-carboxamide = 5-formamido-1-(5-phospho-D-ribosyl)imidazole-4-carboxamide + (6S)-5,6,7,8-tetrahydrofolate [RHEA:22192]
  IMP + H2O = 5-formamido-1-(5-phospho-D-ribosyl)imidazole-4-carboxamide [RHEA:18445]
  Evidence for the pathway: by sequence model
